Simplified carbon metabolic profile of the producing Escherichia coli strain
Enhancing β-Carotene Production in Escherichia coli by Perturbing Central Carbon Metabolism and Improving the NADPH Supply. Yuanqing Wu, et al. Front Bioeng Biotechnol. 2020;8:585. PMC7296177, F1

Simplified carbon metabolic profile of the producing Escherichia coli strain. The heterologous genes gps and crtEBIY were integrated into the E. coli genome at the ldhA locus to introduce the β-carotene pathway (Li et al., ). The genetic manipulations in this study are shown in colored fonts, where red represents gene deletion and blue represents gene overexpression. The multiple arrows represent multiple reactions. G6P, glucose-6-phosphate; F6P, fructose-6-phosphate; F1,6P, fructose-1,6-bisphosphate; G-l-6P, gluconolactone-6-phosphate; G3P, glyceraldehyde-3-phosphate; PEP, phosphoenolpyruvate; PYR, pyruvate; 6PG, 6-phosphogluconate; Ru5P, ribose-5-phosphate; 2-KG, 2-ketoglutaric acid; Glu, glutamic acid; DXP, 1-deoxy-d-xylulose-5-phosphate; MEP, 2C-methyl-d-erythritol-4-phosphate; CDP-ME, 4-diphosphocytidyl-2C-methyl-d-erythritol; CDP-MEP, 4-diphosphocytidyl-2C-methyl-d-erythritol-2-phosphate; MEC, 2C-methyl-d-erythritol-2,4-cyclodiphosphate; HMBPP, 1-hydroxy-2-methyl-2-(E)-butenyl-4-diphosphate; IPP, isopentenyl diphosphate; DMAPP, dimethylallyl diphosphate; GPP, geranyl diphosphate; FPP, farnesyl diphosphate; GGPP, geranylgeranyl diphosphate.
